Protein lipoylation via exogenous pathway in Escherichia coli O127:H6 (strain E2348/69 / EPEC)

Class: Protein modification

Sub-pathway: protein N(6)-(lipoyl)lysine from lipoate
Step 1 of 2: Lipoate-protein ligase A, gene lplA (E2348C_4684), UniProt B7UR14, EC 6.3.1.20
  L-lysyl-[lipoyl-carrier protein] + (R)-lipoate + ATP = N(6)-[(R)-lipoyl]-L-lysyl-[lipoyl-carrier protein] + AMP + diphosphate + H(+) [RHEA:49288]
  Location: Cytoplasm
  Function: Catalyzes both the ATP-dependent activation of exogenously supplied lipoate to lipoyl-AMP and the transfer of the activated lipoyl onto the lipoyl domains of lipoate-dependent enzymes.
  Evidence for the pathway: by sequence model
Step 2 of 2: Lipoate-protein ligase A, gene lplA (E2348C_4684), UniProt B7UR14, EC 6.3.1.20
  L-lysyl-[lipoyl-carrier protein] + (R)-lipoate + ATP = N(6)-[(R)-lipoyl]-L-lysyl-[lipoyl-carrier protein] + AMP + diphosphate + H(+) [RHEA:49288]
  Location: Cytoplasm
  Function: Catalyzes both the ATP-dependent activation of exogenously supplied lipoate to lipoyl-AMP and the transfer of the activated lipoyl onto the lipoyl domains of lipoate-dependent enzymes.
  Evidence for the pathway: by sequence model
